Compound: Phenylheptatriyne
KEGG compound C08456
Also called: 1-Phenylhepta-1,3,5-triyne

[Properties]
  Formula: C13H8
  Exact mass: 164.0626
  Mol weight: 164.20

[Cross-references]
  CAS: 4300-27-0
  PubChem: 10649
  KNApSAcK: C00001290
  NIKKAJI: J516.148G
